SynGO synapse annotation of Arrb1
GO-CAM causal activity model. Organism: Rattus norvegicus.
Rationale: Figure 7: electron microscopy of somatosensory cortex from adult rat brain showed beta-arrestin1 (ARRB1) was localized to the postsynaptic density.. Experimental description: Results, Figure 7 legend: " Panels A and H show association of beta-arrestin1 with dendritic spines in the somatosensory cortex of adult rat." antibody specificity is shown in Figure 3
Gene products: Arrb1

Annotated activities:
1. activity of Arrb1 [electron microscopy, immunodetection assay: PMID 1517224]
   occurs in: postsynaptic density (part of glutamatergic synapse (part of cerebral cortex)) [PMID 1517224]